Organism: Homo sapiens
EC: 6.2.1.2
Location: Mitochondrion matrix
General function: Involved in catalytic activity
Specific function: Has medium-chain fatty acid:CoA ligase activity with broad substrate specificity (in vitro). Acts on acids from C(4) to C(11) and on the corresponding 3-hydroxy- and 2,3- or 3,4-unsaturated acids (in vitro) (By similarity).
Domains: AMP-binding (PF00501)

## Reactions
reaction R01176 (experimental data)

## Associated metabolites
Magnesium; Manganese; Palmityl-CoA; Heptadecanoyl CoA; Stearoyl-CoA; Eicosanoyl-CoA; Acetyl-CoA; Propionyl-CoA; Butyryl-CoA; Pentanoyl-CoA; Heptanoyl-CoA; Octanoyl-CoA; Nonanoyl-CoA; Decanoyl-CoA (n-C10:0CoA); Undecanoyl-CoA; Lauroyl-CoA; Tetracosanoyl-CoA; Crotonoyl-CoA; Glutaconyl-CoA; trans-2-Hexenoyl-CoA; (2E)-Octenoyl-CoA; (2E)-Decenoyl-CoA; (2E)-Tetradecenoyl-CoA; 3Z-dodecenoyl-CoA; (2E)-Dodecenoyl-CoA; Isobutyryl-CoA; 2-Methylhexanoyl-CoA; Isovaleryl-CoA; Pristanoyl-CoA; Butyric acid; Valeric acid; Caproic acid; Heptanoic acid; Pelargonic acid; Undecanoic acid; 2-Methylbutyryl-CoA; Acrylyl-CoA; (2E)-Hexadecenoyl-CoA; trans-Octadec-2-enoyl-CoA; Hexanoyl-CoA; Adenosine triphosphate; Coenzyme A; Adenosine monophosphate; Pyrophosphate

## Pathways
Butanoate metabolism (map00650)

## Gene Ontology
Biological process: fatty acid metabolic process
Cellular component: mitochondrial matrix
Function: catalytic activity
Molecular function: metal ion binding; ATP binding; butyrate-CoA ligase activity; GTP binding
Process: metabolic process

## References
PMID 14702039, PMID 15489334, PMID 15616553, PMID 12654705

Protein: Acyl-coenzyme A synthetase ACSM5, mitochondrial (gene ACSM5, UniProt Q6NUN0, HMDBP08702, locus 16p12.3); also called Acyl-CoA synthetase medium-chain family member 5